TIMM17A (translocase of inner mitochondrial membrane 17 homolog A (yeast))
Signalling relations curated in SPIKE. Organism: Homo sapiens.

Interacts with: HAP1 (IP) [PMID 16169070, 16713569]; TIMM44 (IP) [PMID 16189514]; VHL (Y2H) [PMID 17145710]